SLIT1: pathway-derived functional interactions
Reactome functional interaction network. Organism: Homo sapiens.

- SLIT1 acts on [activation] CDH2, CTNNA1, CTNNB1, CTNND1.
- SLIT1 is functionally linked, without direction, to [same complex, shared input] COL4A5, DCC, FLRT3, NCK2, ROBO1, ROBO2.
- SLIT1 is functionally linked, without direction, to [same complex] ABL1, CABLES1.